Formoterol Fumarate
Rattus norvegicus, Comparative Toxicogenomics Database, MeSH D000068759

Formoterol Fumarate affects the expression of mRNA:
- Il6, Tnf (PMID 10525314)

Formoterol Fumarate affects the expression of protein:
- Il6, Tnf (PMID 10525314)

Formoterol Fumarate results in decreased expression of mRNA:
- Il10 (PMID 16908771)

Formoterol Fumarate results in increased expression of mRNA:
- Il6 (PMID 11096136)

Interactions in context:
- desisobutyrylciclesonide promotes the reaction [Formoterol Fumarate inhibits the reaction [dinitrophenyl-bovine serum albumin results in increased expression of IL13 mRNA]] (PMID 26003274)
- Formoterol Fumarate inhibits the reaction [dinitrophenyl-bovine serum albumin results in increased expression of IL13 mRNA] (PMID 26003274)
- Formoterol Fumarate inhibits the reaction [dinitrophenyl-bovine serum albumin results in increased expression of IL13 protein] (PMID 26003274)
- desisobutyrylciclesonide promotes the reaction [Formoterol Fumarate inhibits the reaction [dinitrophenyl-bovine serum albumin results in increased expression of IL4 mRNA]] (PMID 26003274)
- desisobutyrylciclesonide promotes the reaction [Formoterol Fumarate inhibits the reaction [dinitrophenyl-bovine serum albumin results in increased expression of IL4 protein]] (PMID 26003274)
- Formoterol Fumarate inhibits the reaction [dinitrophenyl-bovine serum albumin results in increased expression of IL4 mRNA] (PMID 26003274)
- Formoterol Fumarate inhibits the reaction [dinitrophenyl-bovine serum albumin results in increased expression of IL4 protein] (PMID 26003274)
- Formoterol Fumarate promotes the reaction [desisobutyrylciclesonide inhibits the reaction [dinitrophenyl-bovine serum albumin results in increased expression of IL4 mRNA]] (PMID 26003274)
- Formoterol Fumarate inhibits the reaction [Lipopolysaccharides results in increased secretion of IL6 protein] (PMID 10525314)
- [Formoterol Fumarate co-treated with desisobutyrylciclesonide] inhibits the reaction [dinitrophenyl-bovine serum albumin results in increased phosphorylation of MAPK8 protein] (PMID 26003274)
- Formoterol Fumarate inhibits the reaction [dinitrophenyl-bovine serum albumin results in increased phosphorylation of MAPK8 protein] (PMID 26003274)
- Formoterol Fumarate inhibits the reaction [dinitrophenyl-bovine serum albumin results in increased phosphorylation of MAPK9 protein] (PMID 26003274)
- Budesonide promotes the reaction [Formoterol Fumarate inhibits the reaction [Cadmium Chloride results in increased activity of MMP9 protein]] (PMID 25313925)
- Formoterol Fumarate inhibits the reaction [Cadmium Chloride results in increased activity of MMP9 protein] (PMID 20826145, 25313925)
- Formoterol Fumarate promotes the reaction [Budesonide inhibits the reaction [Cadmium Chloride results in increased activity of MMP9 protein]] (PMID 25313925)
- Ipratropium promotes the reaction [Formoterol Fumarate inhibits the reaction [Cadmium results in increased activity of MMP9 protein]] (PMID 20826145)
- Formoterol Fumarate inhibits the reaction [Lipopolysaccharides results in increased expression of TNF mRNA] (PMID 11096136)
- Formoterol Fumarate inhibits the reaction [Lipopolysaccharides results in increased secretion of TNF protein] (PMID 10525314)

Effects on cell and tissue processes:
- Formoterol Fumarate results in increased cAMP transport, in Trachea, Extracellular Fluid (PMID 37442289)
- [Formoterol Fumarate results in increased cAMP transport] which results in increased export of Cyclic AMP, in Trachea, Extracellular Fluid (PMID 37442289)
- verlukast inhibits the reaction [[Formoterol Fumarate results in increased cAMP transport] which results in increased export of Cyclic AMP], in Trachea, Extracellular Fluid (PMID 37442289)
- Formoterol Fumarate inhibits the reaction [dinitrophenyl-bovine serum albumin results in increased positive regulation of histamine secretion by mast cell], in Mast Cells, Cell Line, Tumor (PMID 26003274)
- 9-chloro-2-(2-furyl)-(1,2,4)triazolo(1,5-c)quinazolin-5-imine promotes the reaction [Formoterol Fumarate inhibits the reaction [Carbachol results in increased vasoconstriction]], in Trachea (PMID 37442289)
- alpha,beta-methyleneadenosine 5'-diphosphate promotes the reaction [Formoterol Fumarate inhibits the reaction [Carbachol results in increased vasoconstriction]], in Trachea (PMID 37442289)
- Formoterol Fumarate inhibits the reaction [Carbachol results in increased vasoconstriction], in Trachea (PMID 37442289)
- verlukast promotes the reaction [Formoterol Fumarate inhibits the reaction [Carbachol results in increased vasoconstriction]], in Trachea (PMID 37442289)
